Tricarboxylic acid cycle in Cupriavidus pinatubonensis (strain JMP 134 / LMG 1197) (Cupriavidus necator (strain JMP 134))

Class: Carbohydrate metabolism

Sub-pathway: succinate from succinyl-CoA (ligase route)
Step 1 of 1: Succinate--CoA ligase [ADP-forming] subunit beta, gene sucC (Reut_A0530), UniProt Q475M1, EC 6.2.1.5
  succinyl-CoA + ADP + phosphate => succinate + ATP + CoA [RHEA:17661]
  succinyl-CoA + GDP + phosphate => GTP + succinate + CoA [RHEA:22120]
  Cofactors: Mg(2+)
  Function: Succinyl-CoA synthetase functions in the citric acid cycle (TCA), coupling the hydrolysis of succinyl-CoA to the synthesis of either ATP or GTP and thus represents the only step of substrate-level phosphorylation in the TCA. The beta subunit provides nucleotide specificity of the enzyme and binds the substrate succinate, while the binding sites for coenzyme A and phosphate are found in the alpha subunit.
  Evidence for the pathway: by sequence model
